# ThuR regulon

Organism: Sinorhizobium meliloti 1021
Source: RegPrecise 3
Regulator type: Transcription factor
Regulation mode: repressor
Size: 7 genes in 2 operons
Method: comparative genomics reconstruction; positions are relative to the first gene's start codon

Regulated operons:
Operon thuR
  Site: AATTTAAAACGATTTGGATC at -240 (score 6)
  thuR (SMb20324): Putative trehalose utilization regulator ThuR, LacI family
Operon thuE-thuF-thuG-thuK-thuA-thuB
  Sites: GATCCAAATCGTTTTAAATT at -258 (score 6); TACCCAAACCGTTTTCGAAT at -63 (score 4.9)
  thuE (SMb20325): Putative trehalose ABC transporter, substrate-binding protein
  thuF (SMb20326): Putative trehalose ABC transporter, inner membrane protein
  thuG (SMb20327): Putative trehalose ABC transporter, inner membrane protein
  thuK (SMb20328): Putative trehalose ABC transporter, ATP-binding protein
  thuA (SMb20329): Trehalose utilization protein ThuA
  thuB (SMb20330): Trehalose utilization oxidoreductase protein ThuB

Biological process: Trehalose utilization
Effector: Trehalose
Regulator family: LacI
Regulator locus tag: SMb20324
Regulog: ThuR - Rhizobiales
